Pathway figure: Gq-dependent signalling by the lysophosphatidic acid receptor LPA3 in gastric smooth muscle: reciprocal regulation of MYPT1 phosphorylation by Rho kinase and cAMP-independent PKA
Paper: Gq-dependent signalling by the lysophosphatidic acid receptor LPA3 in gastric smooth muscle: reciprocal regulation of MYPT1 phosphorylation by Rho kinase and cAMP-independent PKA. Wimolpak Sriwai, et al. Biochem J. ;411(3):543-551. PMC4872639, F8
Possible Homo sapiens genes, matched automatically to the figure's text: LPA, RHOA, RHO

Caption: Initial contraction and MLC20 phosphorylation induced by LPA involves Gq-dependent PLC-β activation, IP3 generation, Ca2+ release and Ca2+/calmodulin-dependent activation of MLCK. Sustained contraction and MLC20 phosphorylation involves Gq-dependent activation of RhoA and PKC, phosphorylation of CPI-17 and inhibition of MLCP. Although Rho kinase was activated, phosphorylation by Rho kinase of MYPT1 at the inhibitory site Thr696 was prevented by PKA-mediated phosphorylation of MYPT1 at Ser695. The pathway involves canonical activation of NF-κB and release of the PKA catalytic subunit (PKAc) from its binding to the IκBα complex leading to phosphorylation of MYPT1 by PKA.
